Organism: Mus musculus

Receptors in cell-cell communication lists:
Rorc (Nuclear receptor ROR-gamma): listed by MEBOCOST; metabolite nuclear receptor

Ligand: Pristanic acid